MNXR112453: ATP:1D-myo-inositol-5-diphosphate-pentakisphosphate phosphotransferase

Reaction: 5-diphospho-1D-myo-inositol 1,2,3,4,6-pentakisphosphate + H(+) + ATP = ADP + 1,5-bis(diphospho)-1D-myo-inositol 2,3,4,6-tetrakisphosphate
Mass and charge balanced.
Compounds:
- 5-diphospho-1D-myo-inositol 1,2,3,4,6-pentakisphosphate (MNXM1102135; chebi:58628), C6H6O27P7, charge -13, SMILES O=P([O-])([O-])O[C@H]1[C@@H](OP(=O)([O-])[O-])[C@H](OP(=O)([O-])[O-])[C@@H](OP(=O)([O-])OP(=O)([O-])[O-])[C@H](OP(=O)([O-])[O-])[C@H]1OP(=O)([O-])[O-]
- H(+) (MNXM1; mnx:PROTON), H, charge 1, SMILES [H+]
- ATP (MNXM3; chebi:30616), C10H12N5O13P3, charge -4, SMILES NC1=NC=NC2=C1N=CN2[C@@H]1O[C@H](COP(=O)([O-])OP(=O)([O-])OP(=O)([O-])[O-])[C@@H](O)[C@H]1O
- ADP (MNXM40333; chebi:456216), C10H12N5O10P2, charge -3, SMILES NC1=NC=NC2=C1N=CN2[C@@H]1O[C@H](COP(=O)([O-])OP(=O)([O-])[O-])[C@@H](O)[C@H]1O
- 1,5-bis(diphospho)-1D-myo-inositol 2,3,4,6-tetrakisphosphate (MNXM6587; chebi:77983), C6H7O30P8, charge -13, SMILES O=P([O-])([O-])O[C@@H]1[C@@H](OP(=O)([O-])[O-])[C@H](OP(=O)([O-])OP(=O)([O-])[O-])[C@@H](OP(=O)([O-])[O-])[C@H](OP(=O)([O-])OP(=O)([O-])O)[C@@H]1OP(=O)([O-])[O-]
EC numbers: 2.7.4.24 (diphosphoinositol-pentakisphosphate 1-kinase)

The same reaction in each source database:
- KEGG R08964 (ATP:1D-myo-inositol-5-diphosphate-pentakisphosphate phosphotransferase): ATP + 5-PP-InsP5 <=> ADP + 1D-myo-Inositol 1,5-bis(diphosphate) 2,3,4,6-tetrakisphosphate
- MetaCyc 2.7.4.24-RXN: ATP + 1D-myoinositol 5-diphosphate 1,2,3,4,6-pentakisphosphate => ADP + 1D-myo-inositol 1,5-bis(diphosphate) 2,3,4,6-tetrakisphosphate
- Rhea 10276: 5-diphospho-1D-myo-inositol 1,2,3,4,6-pentakisphosphate + ATP + H(+) = 1,5-bis(diphospho)-1D-myo-inositol 2,3,4,6-tetrakisphosphate + ADP
- ModelSEED rxn17703 (PP-IP5 kinase; 2.7.4.24-RXN.c; ATP:1D-myo-inositol-5-diphosphate-pentakisphosphate phosphotransferase; ATP:5-diphospho-1D-myo-inositol-pentakisphosphate phosphotransferase; PP-InsP5 kinase; PPIP5K; PPIP5K1; PPIP5K2; VIP1; VIP2; diphosphoinositol pentakisphosphate kinase; diphosphoinositol-pentakisphosphate kinase): ATP + 5-PP-InsP5 = ADP + 1,5-bisdiphosphoinositol-1D-myo-inositol (2,3,4,6)tetrakisphosphate
